One subsystem of Sco-GEM, a genome-scale metabolic model of Streptomyces coelicolor A3(2): 1 reaction and 6 genes.
The model file names no subsystems; reactions are grouped by the subsystem or pathway that their identifiers have in BiGG, VMH, KEGG or MetaCyc, so a group may be only a fragment of its pathway.

- 2 H+ [extracellular] + Menaquinone 9 [cytoplasm] + Succinate [cytoplasm] => Fumarate [cytoplasm] + 2 H+ [cytoplasm] + Menaquinol 9 [cytoplasm]. succinate dehydrogenase (menaquione-9) (EC 1.3.99.1), encoded by (sdhA or sdhA or SC4B10.10c) and (sdhB or SCO5106) and SC5G8.26c and SC5G8.25c. MetaNetX MNXR104628.

Genes: sdhA, SC4B10.10c, sdhB, SCO5106, SC5G8.26c, SC5G8.25c

Subsystem: Energy Metabolism